Organism: Mus musculus

Receptors in cell-cell communication lists:
1. Catsper1 (Cation channel sperm-associated protein 1): listed by CellTalkDB, LIANA mouse consensus; PMID 30759213

Ligand: Crisp2
Protein name: Cysteine-rich secretory protein 2